Relations of Homo sapiens KHDRBS1 in PhosphoSitePlus, through Pathway Commons

KHDRBS1 has its phosphorylation controlled by ATM [PMID 19276368, 19664995, 21712546, 21983960, 24275569, 36010841]; CDK1 [PMID 17924679, 20068231, 21712546, 23186163, 23749302, 24719451 and 3 more].